A KEGG ortholog group

## Pathways
- PPAR signaling pathway (map03320)

## Diseases
- Hyperlipoproteinemia, type V (H00157)
- Hyperlipidemia (H01635)
- Hypertriglyceridemia (H01637)
- Primary hyperchylomicronemia (H01784)

## Functional classification
- KEGG Orthology (KO) > Brite Hierarchies > Protein families: signaling and cellular processes > Glycosaminoglycan binding proteins
- Glycosaminoglycan binding proteins > Heparan sulfate / Heparin > Others

This ortholog is apolipoprotein A-V.
KEGG ortholog K09025
Symbol: APOA5

## Genes in model organisms
- Homo sapiens (human): APOA5
- Mus musculus (house mouse): Apoa5
- Rattus norvegicus (rat): Apoa5

## Cross-references
- GO: 0031210

## References
- van der Vliet HN et al. Apolipoprotein A-V: a novel apolipoprotein associated with an early phase of liver regeneration. J Biol Chem 276:44512-20 (2001) doi:10.1074/jbc.M106888200
